Drug: Thyme oil
KEGG drug D12036

[Properties]
- Source: Thymus vulgaris, Thymus zygis
- Component: Thymol, p-Cymene, (+)-Linalool, (-)-Linalool, alpha-Pinene, Limonene, Myrcene, alpha-Terpineol, Carvacrol

[Efficacy]
- Anthelmintic, Antitussive

[Classification]
- Risk category of Japanese OTC drugs > Third-class OTC drugs > Crude drugs > Thyme oil
- Crude drugs > Dicot plants: asterids > Lamiaceae (mint family)

[Comment]
- Lamiaceae (mint family) Thymus vulgaris dried herb
- Obtained by steam distillation

[Cross-references]
- PubChem: 497620449
